Baicalein ameliorates cognitive decline induced by chronic cerebral hypoperfusion through the SIRT1-mediated Notch1 pathway to improve angiogenesis and suppress neuroinflammation
Baicalein ameliorates cognitive decline induced by chronic cerebral hypoperfusion through the SIRT1-mediated Notch1 pathway to improve angiogenesis and suppress neuroinflammation. Meixi Li, et al. Front Aging Neurosci. 2025;17(NA). PMC12021866, F7

A proposed scheme on the SIRT1 -mediated Notch1 pathway

Text mining of the figure suggests these Homo sapiens genes: DLL4, NOTCH1, SIRT1, HES1, HEY1
